MetaCyc pathway: vibriobactin biosynthesis

13 reactions in ModelSEED biochemistry, ordered through shared intermediates.

1. rxn45134 | unnamed reaction | (nothing) => Chorismate | EC 5.4.4.2
2. rxn01258 | chorismate hydroxymutase | Chorismate <=> Isochorismate | EC 5.4.4.2, 5.4.99.6; dG'0 0.2 +/- 0.1 kcal/mol (openTECR)
3. rxn02177 | Isochorismate pyruvate-hydrolase | H2O + Isochorismate => Pyruvate + 2,3-Dihydroxy-2,3-dihydrobenzoate | EC 3.3.2.1; dG'0 -10.5 +/- 0.7 kcal/mol (eQuilibrator)
4. rxn01094 | 2,3-dihydro-2,3-dihydroxybenzoate:NAD+ oxidoreductase | NAD + 2,3-Dihydroxy-2,3-dihydrobenzoate => NADH + H+ + 2,3-Dihydroxybenzoate | EC 1.3.1.28
5. rxn01093 | ATP:2,3-dihydroxybenzoate adenylyltransferase | ATP + H+ + 2,3-Dihydroxybenzoate <=> PPi + (2,3-Dihydroxybenzoyl)adenylate | EC 2.7.7.58
6. rxn21290 | RXN-10991.c | (2,3-Dihydroxybenzoyl)adenylate + VibB <=> AMP + 2,3-dihydroxybenzoate-VibB
7. rxn21288 | RXN-10989.c | L-Threonine + 2,3-dihydroxybenzoate-VibB + VibF <=> 2 H2O + dihydroxyphenyl-5-methyloxazoline-VibF + VibB
8. rxn21291 | RXN-10992.c | dihydroxyphenyl-5-methyloxazoline-VibF + DHB-NSPD <=> H+ + DHP-mOx-NS-DHB + VibF
9. rxn21292 | RXN-10993.c | dihydroxyphenyl-5-methyloxazoline-VibF + DHP-mOx-NS-DHB <=> H+ + Vibriobactin + VibF
10. rxn48333 | unnamed reaction | ATP + L-Threonine + 2,3-dihydroxybenzoate-VibB + VibF <=> H2O + PPi + AMP + ACP + dihydroxyphenyl-5-methyloxazoline-VibF
11. rxn21289 | RXN-10990.c | Bis(3-aminopropyl)amine + 2,3-dihydroxybenzoate-VibB <=> H2O + DHB-NSPD + VibB
12. rxn45500 | unnamed reaction | (2,3-Dihydroxybenzoyl)adenylate + ACP <=> AMP + 2 H+ + 2,3-dihydroxybenzoate-VibB
13. rxn47422 | unnamed reaction | H+ + Bis(3-aminopropyl)amine + 2,3-dihydroxybenzoate-VibB <=> ACP + DHB-NSPD

Classes: Siderophore Biosynthesis; Secondary Metabolite Biosynthesis

Contains: 2,3-dihydroxybenzoate biosynthesis